2E-phytenal (cpd32663) in ModelSEED biochemistry

formula C20H38O, charge 0, mass 294.52; SMILES C/C(=C\C=O)CCC[C@H](C)CCC[C@H](C)CCCC(C)C; InChIKey RAFZYSUICBQABU-PYDDKJGSSA-N

Synonyms: 3,7,11,15-tetramethyl-2E-hexadecenal; phytenal

MetaCyc CPD-14926

Formed in:
- NAD + Phytol <=> NADH + H+ + 2E-phytenal (rxn48080)
Consumed in:
- H2O + NAD + 2E-phytenal => NADH + 2 H+ + (E)-3,7,11,15-tetramethylhexadec-2-enoic acid (rxn41373)